# Cinnamtannin D1
KEGG compound C17632

[Properties]
- Formula: C45H36O18
- Exact mass: 864.1902
- Mol weight: 864.75

[Cross-references]
- PubChem: 96023976
- KNApSAcK: C00009289
